FAD(in) = FAD(out)
Rhea reaction RHEA:76535

Left side:
- FAD [FAD(3−)] (inside): CHEBI:57692; formula C27H30N9O15P2, charge -3; SMILES Cc1cc2nc3c(=O)[n-]c(=O)nc-3n(C[C@H](O)[C@H](O)[C@H](O)COP(=O)([O-])OP(=O)([O-])OC[C@H]3O[C@@H](n4cnc5c(N)ncnc54)[C@H](O)[C@@H]3O)c2cc1C
Right side:
- FAD [FAD(3−)] (outside): CHEBI:57692; formula C27H30N9O15P2, charge -3; SMILES Cc1cc2nc3c(=O)[n-]c(=O)nc-3n(C[C@H](O)[C@H](O)[C@H](O)COP(=O)([O-])OP(=O)([O-])OC[C@H]3O[C@@H](n4cnc5c(N)ncnc54)[C@H](O)[C@@H]3O)c2cc1C
Reaction SMILES (left to right): CC1=CC2=C(C=C1C)N(C[C@H](O)[C@H](O)[C@H](O)COP(=O)([O-])OP(=O)([O-])OC[C@H]1O[C@@H](N3C=NC4=C3N=CN=C4N)[C@H](O)[C@@H]1O)C1=NC(=O)[N-]C(=O)C1=N2>>CC1=CC2=C(C=C1C)N(C[C@H](O)[C@H](O)[C@H](O)COP(=O)([O-])OP(=O)([O-])OC[C@H]1O[C@@H](N3C=NC4=C3N=CN=C4N)[C@H](O)[C@@H]1O)C1=NC(=O)[N-]C(=O)C1=N2
Status: approved, transport across a membrane, chemically balanced.
Cross-references: MetaCyc TRANS-RXN-272

Enzymes curated in Swiss-Prot (4 proteins, 4 organisms):
- Homo sapiens (Human): SLC25A32, Solute carrier family 25 member 32 (Q9H2D1; experimental; PMID:16165386, PMID:35727412)
- Mus musculus (Mouse): Slc25a32, Solute carrier family 25 member 32 (Q8BMG8; experimental; PMID:35727412)
- Cricetulus griseus (Chinese hamster) (Cricetulus barabensis griseus): SLC25A32, Solute carrier family 25 member 32 (Q6IZB5; by similarity)
- Macaca fascicularis (Crab-eating macaque) (Cynomolgus monkey): SLC25A32, Solute carrier family 25 member 32 (Q95J75; by similarity)

Literature: PMID:35727412, PMID:8631763, PMID:14555654
